MNXR133017: acetate--CoA ligase

Reaction: diphosphate + acryloyl-CoA + AMP = ATP + CoA + acrylate
Mass and charge balanced.
Compounds:
- diphosphate (MNXM11; chebi:33019), HO7P2, charge -3, SMILES [H]OP(=O)([O-])OP(=O)([O-])[O-]
- acryloyl-CoA (MNXM1364005; chebi:57367), C24H34N7O17P3S, charge -4, SMILES C=CC(=O)SCCNC(=O)CCNC(=O)[C@H](O)C(C)(C)COP(=O)([O-])OP(=O)([O-])OC[C@H]1O[C@@H](N2C=NC3=C2N=CN=C3N)[C@H](O)[C@@H]1OP(=O)([O-])[O-]
- AMP (MNXM728294; chebi:456215), C10H12N5O7P, charge -2, SMILES NC1=NC=NC2=C1N=CN2[C@@H]1O[C@H](COP(=O)([O-])[O-])[C@@H](O)[C@H]1O
- ATP (MNXM3; chebi:30616), C10H12N5O13P3, charge -4, SMILES NC1=NC=NC2=C1N=CN2[C@@H]1O[C@H](COP(=O)([O-])OP(=O)([O-])OP(=O)([O-])[O-])[C@@H](O)[C@H]1O
- CoA (MNXM727276; chebi:57287), C21H32N7O16P3S, charge -4, SMILES CC(C)(COP(=O)([O-])OP(=O)([O-])OC[C@H]1O[C@@H](N2C=NC3=C2N=CN=C3N)[C@H](O)[C@@H]1OP(=O)([O-])[O-])[C@@H](O)C(=O)NCCC(=O)NCCS
- acrylate (MNXM728199; chebi:37080), C3H3O2, charge -1, SMILES C=CC(=O)[O-]
EC numbers: 6.2.1.1 (acetate--CoA ligase); 6.2.1.17 (propionate--CoA ligase)

The same reaction in each source database:
- MetaCyc RXN-21753: coenzyme A + acrylate + ATP => acryloyl-CoA + diphosphate + AMP
- SABIO-RK 6874: ATP + Coenzyme A + Acrylate = Diphosphate + AMP + Acryloyl-CoA
